KIF4A (kinesin family member 4A)
Signalling relations curated in SPIKE. Organism: Homo sapiens.

Downstream: KIF4A activates (+) PRC1 [Zhu 2005, PMID 15625105]
Interacts with: DNPEP (Y2H) [PMID 17145710, 17353931]